One subsystem of iCN718, a genome-scale metabolic model of Acinetobacter baumannii AYE: 17 reactions and 40 genes.

reaction | equation | compartment | EC | gene rule | PMID
3,4-Dihydroxyphenylethyleneglycol NAD+ oxidoreductase | 3,4-Dihydroxymandelaldehyde + H+ + NADH ⇌ 3,4-Dihydroxyphenylethyleneglycol + NAD+ | cytosol | 1.1.1.1 | ABAYE_RS04365 or ABAYE_RS07700 or ABAYE_RS07975 or ABAYE_RS09595 or p2ABAYE0004 or p3ABAYE0020 or p3ABAYE0024 | -
5 carboxymethyl 2 hydroxymuconate delta isomerase | 5-Carboxymethyl-2-hydroxymuconate → 5-Carboxy-2-oxohept-3-enedioate | cytosol | 5.3.3.10 | ABAYE_RS07710 | -
Maleylacetoacetate isomerase | 4 Maleylacetoacetate C8H6O6 → 4 Fumarylacetoacetate C8H6O6 | cytosol | 5.2.1.2 | ABAYE_RS00890 | -
Fumarylacetoacetase | 4 Fumarylacetoacetate C8H6O6 + H2O ⇌ Acetoacetate + Fumarate + H+ | cytosol | 3.7.1.2 | ABAYE_RS00895 | -
Tyrosine transaminase | 2-Oxoglutarate + L-Tyrosine ⇌ 3-(4-Hydroxyphenyl)pyruvate + L-Glutamate | cytosol | 2.6.1.57, 2.6.1.5, 2.6.1.9, 2.6.1.1 | ABAYE_RS15590 or ABAYE_RS18830 or ABAYE_RS05270 | -
4 Hydroxyphenylpyruvateoxygen oxidoreductase | 3-(4-Hydroxyphenyl)pyruvate + O2 → CO2 + Homogentisate | cytosol | 1.13.11.27 | ABAYE_RS00875 | -
HGENT | Homogentisate + NADPH + O2 ⇌ CO2 + Genald + NADP+ | cytosol | - | - | -
DPCHR | 2-L-Carboxy-2,3-dihydroindole-5,6-quinone + H+ ⇌ CO2 + Dopamine | cytosol | - | ABAYE_RS05590 | -
CAOPT3 | Dopamine + O2 ⇌ 3,4-Dihydroxyphenylacetaldehyde + Hydrogen peroxide + Ammonium | cytosol | - | tynA [ABAYE_RS08870] | -
FBFM2 | NADH + O2 + Tyramine ⇌ Dopamine + NAD+ | cytosol | - | ABAYE_RS01180 or ABAYE_RS02690 or ABAYE_RS13050 or ABAYE_RS13085 | -
DHI56 | CO2 + Dopamine ⇌ Dhi562 | cytosol | - | - | -
OMP | N-methyltyraminium + S-Adenosyl-L-methionine ⇌ Hordenine + S-Adenosyl-L-homocysteine | cytosol | - | ABAYE_RS03665 or ABAYE_RS12465 or ABAYE_RS12870 or ABAYE_RS13845 or ABAYE_RS14315 | -
FLAVO2 | H2O + H+ + 3-hydroxyphenylacetate + NADH + O2 ⇌ 3-4-Dihydroxyphenylacetate + NAD+ | cytosol | - | ABAYE_RS15340 | -
4 hydroxyphenylacetate 3 monooxygenase nadh | 4-Hydroxyphenylacetate + H+ + NADH + O2 ⇌ 3-4-Dihydroxyphenylacetate + H2O + NAD+ | cytosol | 1.14.14.9 | ABAYE_RS15340 | -
CAOPT2 | O2 + Tyramine ⇌ 4-Hydroxyphenylacetate + Hydrogen peroxide + Ammonium | cytosol | - | tynA [ABAYE_RS08870] | -
FBFM3 | 4-Hydroxyphenylacetaldehyde + NADPH + O2 ⇌ S)-4-Hydroxymandelonitrile + NADP+ | cytosol | - | ABAYE_RS01180 or ABAYE_RS02690 or ABAYE_RS13050 or ABAYE_RS13085 | -
BKCT | Glycine + 4 Hydroxyphenylacetyl CoA C29H42N7O18P3S ⇌ CoA + 4-Hydroxyphenylacetylglycine | cytosol | - | ABAYE_RS03025 or ABAYE_RS03670 or ABAYE_RS07930 or ABAYE_RS08700 or ABAYE_RS08895 or ABAYE_RS09345 or ABAYE_RS10950 or ABAYE_RS11935 or ABAYE_RS12375 or ABAYE_RS12475 or ABAYE3572 or ABAYE_RS19960 or ABAYE_RS18345 or ABAYE_RS18885 | -

Subsystem: Tyrosine metabolism